Pathway: selenocysteinyl-tRNA(Sec) biosynthesis
Organism: Methylobacterium nodulans (strain LMG 21967 / CNCM I-2342 / ORS 2060)

Class: Aminoacyl-tRNA biosynthesis

Sub-pathway: L-seryl-tRNA(Sec) from L-serine and tRNA(Sec)
Step 1 of 1: Serine--tRNA ligase, gene serS (Mnod_7399), UniProt B8IN20, EC 6.1.1.11
  tRNA(Ser) + L-serine + ATP = L-seryl-tRNA(Ser) + AMP + diphosphate + H(+) [RHEA:12292]
  tRNA(Sec) + L-serine + ATP = L-seryl-tRNA(Sec) + AMP + diphosphate + H(+) [RHEA:42580]
  Location: Cytoplasm
  Function: Catalyzes the attachment of serine to tRNA(Ser). Is also able to aminoacylate tRNA(Sec) with serine, to form the misacylated tRNA L-seryl-tRNA(Sec), which will be further converted into selenocysteinyl-tRNA(Sec).
  Evidence for the pathway: by sequence model
